Modeling the mammalian circadian clock: sensitivity analysis and multiplicity of oscillatory mechanisms (CellML model, repository biosimulations/biosimulations-physiome)

Publication: PMID 15363675

This is an import for the model "leloup_2004_1.1model.cellml". It is used to define a reoccuring structure within the model and may be used for multiple equations in the model. This file is known to run only in OpenCell in conjunction with the base file.
Modeling the mammalian circadian clock: sensitivity analysis and multiplicity of oscillatory mechanisms, Jean-Christophe Leloup and Albert Goldbeter, 2004, Journal of Theoretical Biology, 230, 541-562. PubMed ID: 15363675

Component interface
  values: YC = YC_init nanomolar
  d(YC)/dtime = ks * M + V2 * YCP / (Kdp + YCP) + ka * A - (V1 * YC / (Kp + YC) + kb * YC * B + kd * YC)